Pathway figure: Protective role of autophagy pathway in AD pathogenesis
Paper: Functional analyses of major cancer-related signaling pathways in Alzheimer’s disease etiology. Jianping Guo, et al. Biochim Biophys Acta. ;1868(2):341-358. PMC5675793, F1

Caption: The protective role of autophagy pathway in AD pathogenesis. Where indicated, red arrow indicates positive regulation and black line means negative regulation.
